References for The Putative Undecaprenyl-phosphate N-Acetylglucosaminyl Transferase (MurG) Family (TC 9.B.146)
============================================================

Chung, B.C., J. Zhao, R.A. Gillespie, D.Y. Kwon, Z. Guan, J. Hong, P. Zhou, and S.Y. Lee. (2013). Crystal structure of MraY, an essential membrane enzyme for bacterial cell wall synthesis. Science 341: 1012-1016.
Mohammadi, T., A. Karczmarek, M. Crouvoisier, A. Bouhss, D. Mengin-Lecreulx, and T. den Blaauwen. (2007). The essential peptidoglycan glycosyltransferase MurG forms a complex with proteins involved in lateral envelope growth as well as with proteins involved in cell division in Escherichia coli. Mol. Microbiol. 65: 1106-1121.
van Dam, V., R. Sijbrandi, M. Kol, E. Swiezewska, B. de Kruijff, and E. Breukink. (2007). Transmembrane transport of peptidoglycan precursors across model and bacterial membranes. Mol. Microbiol. 64: 1105-1114.